Target: ZSCAN32
Organism: Homo sapiens
Identifier: Q9NX65
Protein name: Zinc finger and SCAN domain-containing protein 32

Regulation collected from pathway and interaction resources:
1. Binding partners, no direction known: SCAND1 [HINT, HPRD, IntAct, SPIKE; PMID 33961781, 16189514, 20211142]; ZKSCAN1 [HINT, IntAct; PMID 33961781, 25416956, 31515488]; ZKSCAN4 [HINT, IntAct; PMID 26871637, 33961781, 25416956, 31515488]; ZKSCAN7 [HPRD, SPIKE; PMID 16189514]; ZNF174 [HINT, Lit-BM-17; PMID 33961781, 20211142, 26186194]; ZNF24 [HINT, HPRD, IntAct, SPIKE; PMID 33961781, 16189514, 19060904, 25416956]; ZNF446 [HINT, HPRD, IntAct, SPIKE; PMID 33961781, 16189514, 25416956, 17145710]; ZSCAN22 [HINT, IntAct; PMID 33961781, 25416956, 31515488]; ZSCAN32 [HPRD, IntAct; PMID 16189514, 20211142, 25416956]

Intercellular roles and location: intracellular